Kinetic measurements of one enzymatic reaction
Bacillus subtilis: glyceraldehyde-3-phosphate dehydrogenase (NAD(P)+) (phosphorylating) (EC 1.2.1.59), gapB (O34425). Source: Two glyceraldehyde-3-phosphate dehydrogenases with opposite physiological roles in a nonphotosynthetic bacterium (PMID 10799476).
  reverse direction; rate law Michaelis-Menten; recombinant; pH 9.2, 25 °C; kcat/Km(NADP+) 9300 M^-1 s^-1, kcat 8 s^-1, Km(NADP+) 0.00086 M
Geobacillus stearothermophilus: glyceraldehyde-3-phosphate dehydrogenase (phosphorylating) (EC 1.2.1.12), gap (P00362). Source: Two glyceraldehyde-3-phosphate dehydrogenases with opposite physiological roles in a nonphotosynthetic bacterium (PMID 10799476).
  reverse direction; kcat/Km(NADP+) 1100 M^-1 s^-1, Km(NADP+) 0.0071 M, kcat 8 s^-1
  reverse direction; kcat/Km(NADP+) 1.04e+04 M^-1 s^-1, Km(NADP+) 0.0017 M, kcat 17.7 s^-1
Methanothermus fervidus: glyceraldehyde-3-phosphate dehydrogenase (NAD(P)+) (phosphorylating) (EC 1.2.1.59).
  forward direction; rate law Michaelis-Menten; pH 8, 40 °C; Vmax 0.000125 katal g^-1, concentration(3-Phospho-D-glyceroyl phosphate) 0.0007 M, Km(NADPH) 2e-06 M, concentration(NADPH) 0 to 0.001 M
Spinacia oleracea: glyceraldehyde-3-phosphate dehydrogenase (NADP+) (phosphorylating) (EC 1.2.1.13).
  forward direction; rate law Michaelis-Menten; recombinant; pH 7.9, 25 °C; concentration(NADPH) 5e-06 to 0.00025 M, Km(NADPH) 3e-05 ± 4e-06 M
  forward direction; rate law Michaelis-Menten; recombinant; pH 7.9, 25 °C; concentration(NADPH) 5e-06 to 0.00025 M, Km(NADPH) 3.8e-05 ± 8e-06 M
  forward direction; rate law Michaelis-Menten; recombinant; pH 7.9, 25 °C; concentration(NADPH) 0.0002 M, Km(3-Phospho-D-glyceroyl phosphate) 1.5e-05 ± 2e-06 M
  forward direction; rate law Michaelis-Menten; recombinant; pH 7.9, 25 °C; Km(3-Phospho-D-glyceroyl phosphate) 2e-05 ± 6e-06 M, concentration(NADPH) 0.0002 M
Spinacia oleracea: glyceraldehyde-3-phosphate dehydrogenase (NADP+) (phosphorylating) (EC 1.2.1.13), GAPB (P12860). Source: Regulation of photosynthetic GAPDH dissected by mutants (PMID 16055685).
  forward direction; tissue leaf
  values for wildtype GapB, pH 7.9, 25.0 °C: Km(NADPH) 3e-05 M, Km(NADPH) 3.8e-05 M, Km(3-Phospho-D-glyceroyl phosphate) 1.5e-05 M, Km(3-Phospho-D-glyceroyl phosphate) 2e-05 M
  values for mutant B(S188A), pH 7.9, 25.0 °C: Km(NADPH) 4.6e-05 M, Km(NADPH) 2.4e-05 M, Km(3-Phospho-D-glyceroyl phosphate) 3.1e-05 M, Km(3-Phospho-D-glyceroyl phosphate) 2.7e-05 M
  values for mutant B(R77A), pH 7.9, 25.0 °C: Km(NADPH) 7.8e-05 M, Km(3-Phospho-D-glyceroyl phosphate) 1.6e-05 M
  values for mutant B(E362Q), pH 7.9, 25.0 °C: Km(NADPH) 2.4e-05 M, Km(3-Phospho-D-glyceroyl phosphate) 1.2e-05 M
  values for mutant B(minCTE), pH 7.9, 25.0 °C: Km(NADPH) 1.9e-05 M, Km(3-Phospho-D-glyceroyl phosphate) 2.2e-05 M
  values for mutant A(plusCTE), pH 7.9, 25.0 °C: Km(NADPH) 6.5e-05 M, Km(NADPH) 4.3e-05 M, Km(3-Phospho-D-glyceroyl phosphate) 2.1e-05 M, Km(3-Phospho-D-glyceroyl phosphate) 1.9e-05 M
Spinacia oleracea: glyceraldehyde-3-phosphate dehydrogenase (NADP+) (phosphorylating) (EC 1.2.1.13), GAPA (P19866). Source: Dual coenzyme specificity of photosynthetic glyceraldehyde-3-phosphate dehydrogenase interpreted by the crystal structure of A4 isoform complexed with NAD (PMID 12705826).
  forward direction; rate law Ping Pong Bi Bi; recombinant; pH 7.5, 25 °C; concentration(NADPH) 5e-06 to 0.0003 M, kcat/Km(NADPH) 2.1e+06 M^-1 s^-1, Km(3-Phospho-D-glyceroyl phosphate) 1.3e-05 ± 2e-06 M, kcat 61 ± 4 s^-1, Km(NADPH) 2.9e-05 ± 8e-06 M
Spinacia oleracea: glyceraldehyde-3-phosphate dehydrogenase (NADP+) (phosphorylating) (EC 1.2.1.13), GAPA (P19866). Source: Regulation of photosynthetic GAPDH dissected by mutants (PMID 16055685).
  forward direction; tissue leaf
  values for wildtype GapB, pH 7.9, 25.0 °C: Km(NADPH) 3e-05 M, Km(NADPH) 3.8e-05 M, Km(3-Phospho-D-glyceroyl phosphate) 1.5e-05 M, Km(3-Phospho-D-glyceroyl phosphate) 2e-05 M
  values for mutant B(S188A), pH 7.9, 25.0 °C: Km(NADPH) 4.6e-05 M, Km(NADPH) 2.4e-05 M, Km(3-Phospho-D-glyceroyl phosphate) 3.1e-05 M, Km(3-Phospho-D-glyceroyl phosphate) 2.7e-05 M
  values for mutant B(R77A), pH 7.9, 25.0 °C: Km(NADPH) 7.8e-05 M, Km(3-Phospho-D-glyceroyl phosphate) 1.6e-05 M
  values for mutant B(E362Q), pH 7.9, 25.0 °C: Km(NADPH) 2.4e-05 M, Km(3-Phospho-D-glyceroyl phosphate) 1.2e-05 M
  values for mutant B(minCTE), pH 7.9, 25.0 °C: Km(NADPH) 1.9e-05 M, Km(3-Phospho-D-glyceroyl phosphate) 2.2e-05 M
  values for mutant A(plusCTE), pH 7.9, 25.0 °C: Km(NADPH) 6.5e-05 M, Km(NADPH) 4.3e-05 M, Km(3-Phospho-D-glyceroyl phosphate) 2.1e-05 M, Km(3-Phospho-D-glyceroyl phosphate) 1.9e-05 M
Spinacia oleracea: glyceraldehyde-3-phosphate dehydrogenase (NADP+) (phosphorylating) (EC 1.2.1.13), GAPA (P19866), GAPB (P12860), GAPA (P19866). Source: Reductive modification and nonreductive activation of purified spinach chloroplast NADP-dependent glyceraldehyde-3-phosphate dehydrogenase (PMID 8554310).
  forward direction; tissue leaf; rate law Michaelis-Menten; concentration(NADPH) 0 to 0.0002 M, concentration(unknown compound) 0.06 mg/ml, concentration(3-Phospho-D-glyceroyl phosphate) 5e-05 M, Km(NADPH) 3e-05 ± 1e-05 M
  forward direction; tissue leaf; rate law Michaelis-Menten; Km(3-Phospho-D-glyceroyl phosphate) 2e-05 ± 1e-05 M, concentration(unknown compound) 0.06 mg/ml, concentration(3-Phospho-D-glyceroyl phosphate) 0 to 5e-05 M, concentration(NADPH) 0.0002 M
  forward direction; tissue leaf; rate law Michaelis-Menten; Vmax 0.00185 katal g^-1, concentration(NADPH) 0.0002 M, Km(3-Phospho-D-glyceroyl phosphate) 9e-05 ± 1e-05 M, concentration(3-Phospho-D-glyceroyl phosphate) 0 to 5e-05 M, concentration(unknown compound) 0.06 mg/ml
  forward direction; tissue leaf; rate law Michaelis-Menten; concentration(unknown compound) 0.06 mg/ml, Km(3-Phospho-D-glyceroyl phosphate) 2e-05 ± 8e-06 M, concentration(3-Phospho-D-glyceroyl phosphate) 0 to 5e-05 M, concentration(NADPH) 0.0002 M, Vmax 0.0023 katal g^-1
  forward direction; tissue leaf; rate law Michaelis-Menten; concentration(NADPH) 0 to 0.0002 M, concentration(unknown compound) 0.06 mg/ml, Km(NADPH) 5e-05 ± 1e-06 M, concentration(3-Phospho-D-glyceroyl phosphate) 5e-05 M
  forward direction; tissue leaf; rate law Michaelis-Menten; concentration(NADPH) 0 to 0.0002 M, concentration(3-Phospho-D-glyceroyl phosphate) 5e-05 M, concentration(unknown compound) 0.06 mg/ml, Km(NADPH) 4e-05 ± 1e-06 M, Vmax 0.00185 katal g^-1
  forward direction; tissue leaf; rate law Michaelis-Menten; Km(NADPH) 6e-05 ± 9e-06 M, concentration(NADPH) 0 to 0.0002 M, Vmax 0.0023 katal g^-1, concentration(unknown compound) 0.06 mg/ml, concentration(3-Phospho-D-glyceroyl phosphate) 5e-05 M
  forward direction; tissue leaf; rate law Activation; concentration(unknown compound) 0.06 mg/ml, Activation constant(3-Phospho-D-glyceroyl phosphate) 1.95e-05 ± 4.1e-06 M
  forward direction; tissue leaf; rate law Activation; concentration(unknown compound) 0.06 mg/ml, Activation constant(3-Phospho-D-glyceroyl phosphate) 1.6e-05 ± 7.1e-06 M
  forward direction; tissue leaf; rate law Activation; Activation constant(3-Phospho-D-glyceroyl phosphate) 2e-06 ± 1.4e-06 M, concentration(unknown compound) 0.06 mg/ml
  forward direction; tissue leaf; rate law Activation; Activation constant(3-Phospho-D-glyceroyl phosphate) 1e-06 ± 1.9e-06 M, concentration(unknown compound) 0.06 mg/ml
  forward direction; tissue leaf; rate law Activation; Activation constant(NADP+) 0.000185 ± 3.7e-05 M, concentration(unknown compound) 0.06 mg/ml
  forward direction; tissue leaf; rate law Activation; Activation constant(NADPH) 0.00055 ± 5e-05 M, concentration(unknown compound) 0.06 mg/ml
  forward direction; tissue leaf; activated by ATP; rate law Activation; concentration(unknown compound) 0.06 mg/ml, Activation constant(ATP) 0.001 to 0.002 M
  forward direction; tissue leaf; rate law Activation; concentration(unknown compound) 0.06 mg/ml, Activation constant(NADP+) 5e-05 ± 1.9e-05 M
  forward direction; tissue leaf; rate law Activation; concentration(unknown compound) 0.06 mg/ml, Activation constant(NADPH) 0.0003 ± 2.9e-05 M
  forward direction; tissue leaf; activated by ATP; rate law Activation; Activation constant(ATP) 0.001 to 0.002 M, concentration(unknown compound) 0.06 mg/ml
Sulfolobus solfataricus: glyceraldehyde-3-phosphate dehydrogenase (NADP+) (phosphorylating) (EC 1.2.1.13), gap (P39460). Source: Intermediate instability at high temperature leads to low pathway efficiency for an in vitro reconstituted system of gluconeogenesis in Sulfolobus solfataricus (PMID 23865479).
  forward direction; rate law Reversible Hill Cooperativity; recombinant; pH 6.5, 70 °C; concentration(NADP+) 0 to 0.007 M, Km(3-Phospho-D-glyceroyl phosphate) 4.1e-07 M, Vmax 0.0003442 mol s^-1 g^-1, Km(NADP+) 0.000271 M, Km(Phosphate) 0.4085 M, concentration(NADPH) 0 to 0.0002 M, Hill coefficient(unknown compound) 1.56, concentration(D-Glyceraldehyde 3-phosphate) 0 to 0.005 M, Km(NADPH) 7.4e-05 M, Km(D-Glyceraldehyde 3-phosphate) 0.000838 M, Vmax 0.0004009 mol s^-1 g^-1, concentration(3-Phospho-D-glyceroyl phosphate) 0 to 1.4e-05 M, concentration(Phosphate) 0 to 0.6 M

Reaction: H+ + NADPH + 3-Phospho-D-glyceroyl phosphate <-> D-Glyceraldehyde 3-phosphate + Phosphate + NADP+ (SABIO-RK)